A compound

[Properties]
  Formula: C18H19O9SR

[Classification]
  Lipids > FA  Fatty acyls > FA07 Fatty esters > FA0706 Fatty acyl ACPs

This compound is 3,5,7,9,11,13,15,17-Octaoxo-octadecanoyl-[acp].
KEGG compound C12351

[Cross-references]
  PubChem: 582741
  ChEBI: 31099
  LIPIDMAPS: LMFA07060024
